Regulated entity: ICOSLG
Type: protein
Organism: Homo sapiens
Identifier: O75144
Protein name: ICOS ligand

Curated causal relations that act on it:
- PRKCA (Protein kinase C alpha type) up-regulates the activity of ICOSLG by phosphorylation at Ser285 (RDRCLQHsYAGAWAV).
  Evidence (PMID 24837102; Homo sapiens, HeLa cell; done): PKCα and PKCβ are required for phosphorylation of ICOSL and ICOSL-mediated cytokine induction. Therefore, S285 is required for PKC substrate (serine) phosphorylation of ICOSL, and each of the upstream arginines is similarly required for this phosphorylation.
- PRKCB (Protein kinase C beta type) up-regulates the activity of ICOSLG by phosphorylation at Ser285 (RDRCLQHsYAGAWAV).
  Evidence (PMID 24837102; Homo sapiens, HeLa cell; done): PKCα and PKCβ are required for phosphorylation of ICOSL and ICOSL-mediated cytokine induction